# 1,3,4,5-Tetracaffeoylquinic acid
KEGG compound C10500

Properties:
  Formula: C43H36O18
  Exact mass: 840.1902
  Mol weight: 840.73

Cross-references:
  CAS: 158364-86-4
  PubChem: 12683
  ChEBI: 512
  KNApSAcK: C00002782
  NIKKAJI: J1.086.155A
